Relations of Homo sapiens 12-oxo-20-dihydroxy-leukotriene B4 in Recon X, through Pathway Commons
Pathway Commons derived these pairs by rule from the database's reactions. Any PMIDs belong to those reactions, and may not test the pair.

12-oxo-20-dihydroxy-leukotriene B4 is produced from 12,20-dioxoleukotriene B4 [PMID 9799565, 9862787, 11368003].
12-oxo-20-dihydroxy-leukotriene B4 is used to produce 12,20-dioxoleukotriene B4 [PMID 9799565, 9862787, 11368003]; 12-Oxo-20-trihydroxy-leukotriene B4 [PMID 9799565, 9862787, 11368003].